# MISP
Organism: Homo sapiens
Identifier: Q8IVT2
Protein name: Mitotic interactor and substrate of PLK1

Regulation collected from pathway and interaction resources:
1. Signalling regulators without a cited paper, each activates MISP: AKT1 [PhosphoNetworks, Wang]
2. Signalling regulators without a cited paper, each acts on MISP: AURKB [HPRD, PhosphoSite, iPTMnet]
3. AR (Androgen receptor) regulates transcription of MISP [HTRIdb; PMID 20610535]
4. Small molecules without a cited paper, each acts on MISP: 36314, 41867 [CancerDrugsDB]
5. Phosphorylation at Ser348 by AURKB [HPRD, PhosphoSite]
6. Binding partners, no direction known: EZR [HINT, HuRI, IntAct; PMID 33961781, 32296183]

Intercellular roles and location: intracellular